MNXR167976: reaction in the MetaNetX namespace

Reaction: sphing-4-enine + tetradecanoate = N-tetradecanoylsphing-4-enine + H2O
Mass and charge balanced.
Compounds:
- sphing-4-enine (MNXM1364421; chebi:57756), C18H38NO2, charge 1, SMILES CCCCCCCCCCCCC/C=C/[C@@H](O)[C@@H]([NH3+])CO
- tetradecanoate (MNXM314; chebi:30807), C14H27O2, charge -1, SMILES CCCCCCCCCCCCCC(=O)[O-]
- N-tetradecanoylsphing-4-enine (MNXM63264; chebi:72957), C32H63NO3, charge 0, SMILES CCCCCCCCCCCCC/C=C/[C@@H](O)[C@H](CO)NC(=O)CCCCCCCCCCCCC
- H2O (WATER; mnx:WATER), H2O, charge 0, SMILES [H]O[H]

The same reaction in each source database:
- Rhea 41287: N-tetradecanoylsphing-4-enine + H2O = sphing-4-enine + tetradecanoate
